Ganglioside GM1alpha(t18:0)
===========================

SwissLipids class SLM:000758519.
Synonyms: beta-D-galactosyl-(1->3)-[N-acetyl-alpha-neuraminosyl-(2->6)]-N-acetyl-beta-D-galactosaminyl-(1->4)-beta-D-galactosyl-(1->4)-beta-D-glucosyl-(1<->1')-ceramide(t18:0)(1-)
Parent class: beta-D-galactosyl-(1->3)-[N-acetyl-alpha-neuraminosyl-(2->6)]-N-acetyl-beta-D-galactosaminyl-(1->4)-beta-D-galactosyl-(1->4)-beta-D-glucosyl-(11')-ceramide(1-)
Formula: C56H97N3O32R
SMILES: O[C@H]1[C@H]([C@H](O[C@H]([C@@H]1O)O[C@@H]2[C@H](O[C@@H](OC[C@@H]([C@@H]([C@@H](CCCCCCCCCCCCCC)O)O)NC(*)=O)[C@@H]([C@H]2O)O)CO)CO)O[C@H]3[C@@H]([C@H]([C@@H](O)[C@H](O3)CO[C@]4(O[C@]([C@@H]([C@H](C4)O)NC(C)=O)([C@@H]([C@H](O)CO)O)[H])C([O-])=O)O[C@H]5[C@@H]([C@@H](O)[C@H]([C@H](O5)CO)O)O)NC(C)=O
ChEBI: CHEBI:142053
Lipid structures in the class: 85